Ortholog: BolA-like protein 1
KEGG ortholog K22066
Symbol: BOLA1

[Functional classification]
KEGG Orthology (KO) > Brite Hierarchies > Protein families: genetic information processing > Mitochondrial biogenesis
Mitochondrial biogenesis > Mitochondrial quality control factors > Regulator of mitochondrial biogenesis > Proteins involved in Fe-S cluster biogenesis

[Genes in model organisms]
Homo sapiens (human): BOLA1
Mus musculus (house mouse): Bola1
Drosophila melanogaster (fruit fly): CG31126
Caenorhabditis elegans (nematode): K11H12.1
Saccharomyces cerevisiae (budding yeast): BOL1
Arabidopsis thaliana (thale cress): AT1G55805, CPSUFE
Rattus norvegicus (rat): Bola1
Danio rerio (zebrafish): bola1
Schizosaccharomyces pombe (fission yeast): uvi31
Oryza sativa japonica (Japanese rice): 112937916, 4332085, 4346577

[Cross-references]
COG: COG0271

[References]
Willems P et al. BOLA1 is an aerobic protein that prevents mitochondrial morphology changes induced by glutathione depletion. Antioxid Redox Signal 18:129-38 (2013) PMID:22746225
